spirilloxanthin + 2 reduced [2Fe-2S]-[ferredoxin] + O2 + 2 H(+) = 2-hydroxyspirilloxanthin + 2 oxidized [2Fe-2S]-[ferredoxin] + H2O
Rhea reaction RHEA:49340

Left side:
- spirilloxanthin: CHEBI:35328; formula C42H60O2, charge 0; SMILES COC(C)(C)C/C=C/C(C)=C/C=C/C(C)=C/C=C/C(C)=C/C=C/C=C(C)/C=C/C=C(C)/C=C/C=C(C)/C=C/CC(C)(C)OC
- O2 [dioxygen]: CHEBI:15379; formula O2, charge 0; SMILES O=O
- 2 x reduced [2Fe-2S]-[ferredoxin]: GENERIC:10001; reactive part [2Fe-2S](1+) (CHEBI:33738)
- 2 x H(+) [hydron]: CHEBI:15378; formula H, charge 1; SMILES [H+]
Right side:
- 2-hydroxyspirilloxanthin: CHEBI:91227; formula C42H60O3, charge 0; SMILES COC(C)(C)C/C=C/C(C)=C/C=C/C(C)=C/C=C/C(C)=C/C=C/C=C(C)/C=C/C=C(C)/C=C/C=C(C)/C=C/C(O)C(C)(C)OC
- H2O [water]: CHEBI:15377; formula H2O, charge 0; SMILES O
- 2 x oxidized [2Fe-2S]-[ferredoxin]: GENERIC:10000; reactive part [2Fe-2S](2+) (CHEBI:33737)
Reaction SMILES (left to right): COC(C)(C)C/C=C/C(C)=C/C=C/C(C)=C/C=C/C(C)=C/C=C/C=C(C)/C=C/C=C(C)/C=C/C=C(C)/C=C/CC(C)(C)OC.S1[Fe]S[Fe+]1.S1[Fe]S[Fe+]1.O=O.[H+].[H+]>>COC(C)(C)C/C=C/C(C)=C/C=C/C(C)=C/C=C/C(C)=C/C=C/C=C(C)/C=C/C=C(C)/C=C/C=C(C)/C=C/C(O)C(C)(C)OC.S1[Fe+]S[Fe+]1.S1[Fe+]S[Fe+]1.[H]O[H]
Status: approved, chemically balanced.
Cross-references: MetaCyc RXN-15626
Comment: RHEA:49340 part of RHEA:33039

Enzymes curated in Swiss-Prot (2 proteins, 2 organisms):
- Rhodobacter capsulatus (strain ATCC BAA-309 / NBRC 16581 / SB1003): crtA, Spheroidene monooxygenase (P17055; curator inference; PMID:19136077)
- Rubrivivax gelatinosus (Rhodocyclus gelatinosus) (Rhodopseudomonas gelatinosa): crtA, Spheroidene monooxygenase (Q83YH3; physiological direction left-to-right; curator inference; PMID:19136077)

Literature: PMID:20851979, PMID:19136077
